5alpha-cholest-7-en-3-one + 3 NADPH + 3 O2 + 2 H(+) = (25S)-Delta7-dafachronate + 3 NADP(+) + 4 H2O
Rhea reaction RHEA:35455

Left side:
- 5alpha-cholest-7-en-3-one [lathosterone]: CHEBI:71550; formula C27H44O, charge 0; SMILES CC(C)CCC[C@@H](C)[C@H]1CC[C@H]2C3=CC[C@H]4CC(=O)CC[C@]4(C)[C@H]3CC[C@]12C
- 3 x NADPH [NADPH(4−)]: CHEBI:57783; formula C21H26N7O17P3, charge -4; SMILES NC(=O)C1=CN([C@@H]2O[C@H](COP(=O)([O-])OP(=O)([O-])OC[C@H]3O[C@@H](n4cnc5c(N)ncnc54)[C@H](OP(=O)([O-])[O-])[C@@H]3O)[C@@H](O)[C@H]2O)C=CC1
- 3 x O2 [dioxygen]: CHEBI:15379; formula O2, charge 0; SMILES O=O
- 2 x H(+) [hydron]: CHEBI:15378; formula H, charge 1; SMILES [H+]
Right side:
- (25S)-Delta7-dafachronate [(25S)-Δ7-dafachronate]: CHEBI:71542; formula C27H41O3, charge -1; SMILES C[C@H](CCC[C@H](C)C(=O)[O-])[C@H]1CC[C@H]2C3=CC[C@H]4CC(=O)CC[C@]4(C)[C@H]3CC[C@]12C
- 3 x NADP(+) [NADP(3−)]: CHEBI:58349; formula C21H25N7O17P3, charge -3; SMILES NC(=O)c1ccc[n+]([C@@H]2O[C@H](COP(=O)([O-])OP(=O)([O-])OC[C@H]3O[C@@H](n4cnc5c(N)ncnc54)[C@H](OP(=O)([O-])[O-])[C@@H]3O)[C@@H](O)[C@H]2O)c1
- 4 x H2O [water]: CHEBI:15377; formula H2O, charge 0; SMILES O
Reaction SMILES (left to right): [H][C@@]12C/C=C3\[C@]([H])(CC[C@@]4(C)[C@@]3([H])CC[C@]4([H])[C@H](C)CCCC(C)C)[C@@]1(C)CCC(=O)C2.NC(=O)C1=CN([C@@H]2O[C@H](COP(=O)([O-])OP(=O)([O-])OC[C@H]3O[C@@H](N4C=NC5=C4N=CN=C5N)[C@H](OP(=O)([O-])[O-])[C@@H]3O)[C@@H](O)[C@H]2O)C=CC1.NC(=O)C1=CN([C@@H]2O[C@H](COP(=O)([O-])OP(=O)([O-])OC[C@H]3O[C@@H](N4C=NC5=C4N=CN=C5N)[C@H](OP(=O)([O-])[O-])[C@@H]3O)[C@@H](O)[C@H]2O)C=CC1.NC(=O)C1=CN([C@@H]2O[C@H](COP(=O)([O-])OP(=O)([O-])OC[C@H]3O[C@@H](N4C=NC5=C4N=CN=C5N)[C@H](OP(=O)([O-])[O-])[C@@H]3O)[C@@H](O)[C@H]2O)C=CC1.O=O.O=O.O=O.[H+].[H+]>>[H][C@@]12C/C=C3\[C@]([H])(CC[C@@]4(C)[C@@]3([H])CC[C@]4([H])[C@H](C)CCC[C@H](C)C(=O)[O-])[C@@]1(C)CCC(=O)C2.NC(=O)C1=CC=C[N+]([C@@H]2O[C@H](COP(=O)([O-])OP(=O)([O-])OC[C@H]3O[C@@H](N4C=NC5=C4N=CN=C5N)[C@H](OP(=O)([O-])[O-])[C@@H]3O)[C@@H](O)[C@H]2O)=C1.NC(=O)C1=CC=C[N+]([C@@H]2O[C@H](COP(=O)([O-])OP(=O)([O-])OC[C@H]3O[C@@H](N4C=NC5=C4N=CN=C5N)[C@H](OP(=O)([O-])[O-])[C@@H]3O)[C@@H](O)[C@H]2O)=C1.NC(=O)C1=CC=C[N+]([C@@H]2O[C@H](COP(=O)([O-])OP(=O)([O-])OC[C@H]3O[C@@H](N4C=NC5=C4N=CN=C5N)[C@H](OP(=O)([O-])[O-])[C@@H]3O)[C@@H](O)[C@H]2O)=C1.[H]O[H].[H]O[H].[H]O[H].[H]O[H]
Status: approved, chemically balanced.

Literature: PMID:20178781
